UNC93B1: pathway-derived functional interactions
Reactome functional interaction network. Organism: Homo sapiens.

UNC93B1 is functionally linked, without direction, to [same complex, shared input] TLR3, TLR7, TLR8, TLR9.